Target: LIN7C+PALS1+PATJ
Organism: Homo sapiens
Identifier: complex of Q8N3R9_Q8NI35_Q9NUP9

Regulation collected from pathway and interaction resources:
- ACVR1 (Activin receptor type-1) activates LIN7C+PALS1+PATJ [SIGNOR; PMID 9748228]
- CRB3 (Protein crumbs homolog 3) activates LIN7C+PALS1+PATJ [SIGNOR; PMID 21145499]

Intercellular roles and location: intracellular